Pathway figure: Type I IFNs facilitate innate immune control of the opportunistic bacteria Burkholderia cenocepacia in the macrophage cytosol
Paper: Type I IFNs facilitate innate immune control of the opportunistic bacteria Burkholderia cenocepacia in the macrophage cytosol. Michael G. Dorrington, et al. PLoS Pathog. 2021 Mar;17(3):e1009395. PMC7971856, Fig 7
Possible Homo sapiens genes, matched automatically to the figure's text: TLR4, MAVS, CGAS, SHARPIN

Caption: When Bc enters the lungs, it is recognized by alveolar macrophages and taken up by these phagocytes. TLR4 sensing in the endosome leads to Ifnb1 transcription via the TRIF/TRAM pathway. However, bacterial escape to the cytosol allows for the integration of other signaling pathways like cGAS-STING and the RLR-MAVS pathway, which also contribute to Ifnb1 transcription, and allow for prolonged IFNβ production. IFNβ acts in an autocrine/paracrine fashion by binding to its receptor, IFNAR, leading to the transcription of various ISGs, including components of the LUBAC complex such as HOIP, HOIL-1, and SHARPIN. The LUBAC proteins then tag the cytosol-dwelling Bc for destruction via the autophagy pathway.
